Category: Bernard Soulier syndrome
Organism: Homo sapiens
Source: UniProt keyword, keyword

Members (3):
1. GP1BA, GP1BB, GP9